CRABP2 as tumour suppressor and tumour promoter via different pathways in GI cancers
The Role of Intracellular Lipid-Binding Proteins in Digestive System Neoplasms. Christos Kakouratos, et al. Curr Oncol. 2025 Oct;32(10). PMC12563408, F4

The role of CRABP2 as tumour suppressor and tumour promoter via different pathways in GI cancers. Created in BioRender. Kakouratos, C. (2025) https://BioRender.com/471o42b

Possible Homo sapiens genes, matched automatically to the figure's text: PINK1, AFG3L2, BAX, RB1, CRABP2, PI3, CTNNB1
